Curated chemical-gene interactions, Comparative Toxicogenomics Database
Organism: Mus musculus

The compound results in decreased expression of protein:
- Mc1r, Tyrp1 (PMID 27586645)

Interactions in context:
- the compound promotes the reaction [Ethanol results in increased expression of BECN1 protein] (PMID 28419832)
- the compound inhibits the reaction [Ethanol results in increased expression of CYP2E1 protein] (PMID 28419832)
- the compound inhibits the reaction [Ethanol results in increased activity of GPT protein] (PMID 28419832)
- the compound inhibits the reaction [Ethanol results in decreased expression of HMOX1 protein] (PMID 28419832)
- the compound inhibits the reaction [Ethanol results in increased expression of IL1B protein] (PMID 28419832)
- the compound inhibits the reaction [Ethanol results in increased expression of IL6 protein] (PMID 28419832)
- [the compound co-treated with Ethanol] results in decreased expression of KEAP1 protein (PMID 28419832)
- the compound promotes the reaction [Ethanol results in increased expression of SQSTM1 protein] (PMID 28419832)
- the compound results in decreased expression of and results in decreased activity of TYR protein (PMID 27586645)

Effects on cell and tissue processes:
- the compound inhibits the reaction [Ethanol results in increased alkaline phosphatase activity], in Serum (PMID 28419832)
- [the compound co-treated with Ethanol] results in increased autophagosome assembly, in Liver (PMID 28419832)
- the compound promotes the reaction [INS protein results in increased establishment of protein localization to plasma membrane], in 3T3-L1 Cells (PMID 30591588)
- the compound promotes the reaction [[INS protein results in increased establishment of protein localization to plasma membrane] which affects the localization of SLC2A4 protein], in 3T3-L1 Cells (PMID 30591588)
- the compound inhibits the reaction [Ethanol results in decreased glutathione biosynthetic process], in Liver (PMID 28419832)
- the compound inhibits the reaction [Ethanol results in increased lactate dehydrogenase activity], in Serum (PMID 28419832)
- the compound inhibits the reaction [Ethanol results in increased L-aspartate:2-oxoglutarate aminotransferase activity], in Serum (PMID 28419832)
- the compound inhibits the reaction [Ethanol results in increased leukocyte migration involved in inflammatory response], in Liver (PMID 28419832)
- the compound inhibits the reaction [Ethanol results in increased lipid biosynthetic process], in Liver (PMID 28419832)
- the compound inhibits the reaction [Ethanol results in increased lipid catabolic process], in Liver (PMID 28419832)
- the compound promotes the reaction [2-(2-amino-3-methoxyphenyl)-4H-1-benzopyran-4-one results in decreased melanin biosynthetic process], in Skin, Cell Line, Tumor (PMID 27586645)
- the compound promotes the reaction [bisindolylmaleimide I results in decreased melanin biosynthetic process], in Skin, Cell Line, Tumor (PMID 27586645)
- the compound promotes the reaction [N-(2-(4-bromocinnamylamino)ethyl)-5-isoquinolinesulfonamide results in decreased melanin biosynthetic process], in Skin, Cell Line, Tumor (PMID 27586645)
- the compound promotes the reaction [pyrazolanthrone results in decreased melanin biosynthetic process], in Skin, Cell Line, Tumor (PMID 27586645)
- the compound promotes the reaction [U 0126 results in decreased melanin biosynthetic process], in Skin, Cell Line, Tumor (PMID 27586645)
- the compound results in decreased melanin biosynthetic process, in Skin, Cell Line, Tumor (PMID 27586645)
- the compound results in decreased reactive oxygen species biosynthetic process, in Skin, Cell Line, Tumor (PMID 27586645)

Compound: dihydromyricetin (MeSH C472036)
